Pathway figure: White Cells Facilitate Opposite- and Same-Sex Mating of Opaque Cells in Candida albicans
Paper: White Cells Facilitate Opposite- and Same-Sex Mating of Opaque Cells in Candida albicans . Li Tao, et al. PLoS Genet. 2014 Oct;10(10):e1004737. PMC4199524, F6
Possible Mus musculus genes, matched automatically to the figure's text: ao, Ad, ag, ac, Hst7

Caption: (A) The majority of white cells (a) secrete pheromone to facilitate opposite- and same-sex mating of the minority opaque cells. (i) When the majority are a/α cells, sexual mating between the minority of opaque a and α cells is rare. Opaque α cells secrete α-pheromone constitutively, while opaque a cells do not secrete a-pheromone without exposure to a certain level of α-pheromone. When both opaque a and α cells are rare, the threshold for pheromone and mating responses is typically not reached. (ii) When the majority are white a cells, sexual mating between the minority opaque a and α cells can occur. Opaque α cells secrete α-pheromone and induce the majority of white a cells to secrete a-pheromone. Thus, a-pheromone in turn induces opaque α cells to form long mating projections, which facilitate them to reach opaque a mating partners. (iii) White a/α cells do not induce mating projections and do not facilitate same-sex mating of opaque α cells. (iv) White a cells facilitate same-sex mating of opaque α cells. Opaque α cells secrete α-pheromone and induce white a cells to secrete a-pheromone. In turn, a-pheromone induces opaque α cells to form mating projections and undergo same-sex mating. (B) Schematic model depicting the crosstalk between white and opaque pheromone response pathways. First, opaque α cells constitutively secrete α-pheromone and activate the white pheromone response pathway to induce a-pheromone secretion in a cells. Then, a-pheromone secreted by white a cells activates the opaque pheromone response pathway to promote mating projection formation in opaque α cells.
